Pathway figure: A) Genetic analysis of mutants in the carotenoid biosynthesis pathway suggests an unknown apocarotenoid signal, called ACS1
Paper: An unknown apocarotenoid signal alters plant development by modulating shoot and root apical meristem activities. James M Bradley, et al. Plant Physiol. 2025 Nov;199(3). PMC12611246, F0

Caption: A) Genetic analysis of mutants in the carotenoid biosynthesis pathway suggests an unknown apocarotenoid signal, called ACS1. ACS1 is predicted to be derived from phytofluene or ζ-carotene via CCD4 and the action of light. Loss of PDS (pds3) results in an albino phenotype. Loss of ZDS (clb5) results in radially symmetric needle-like leaves and downward-curved bumpy cotyledons. The clb5 leaf defects can be suppressed by loss-of-function mutation in PDS or CCD4. B) The SAM is maintained by a negative feedback loop involving the genetic regulators CLV3 and WUS. The clb5 mutant lacks the typical dome shape of the SAM and lacks WUS expression. CLV3 expression was detected in clb5 seedlings, but the levels diminish with time spent under SL conditions. Upon shifting to LL conditions, CLV3 expression recovers, presumably associated with reduced ACS1 levels. C) In the RAM, a small cluster of QC cells (pink) maintains surrounding stem cell initials in a pluripotent state. Two important regulators of the QC are SCR, expressed in the endodermal cell lineage (purple), and WOX5, expressed in the QC cells. In clb5, abnormalities were found in the organization of the QC cells and columella cells (orange), and this was coincident with reduced starch accumulation. CCD4, carotenoid cleavage dioxygenase 4; PDS, phytoene desaturase; ZDS, ζ-carotene desaturase
